Drug: Benazepril (INN)
KEGG drug D07499
Also called: Forteekor [veterinary] (TN)

## Properties
* Formula: C24H28N2O5
* Exact mass: 424.1998
* Mol weight: 424.49

## Efficacy
* Antihypertensive, Angiotensin-converting enzyme inhibitor

## Targets
* ACE (CD143)

## Pathways of the targets
* Renin-angiotensin system (hsa04614)

## Metabolism
* Enzyme: UGT

## Class
* Cardiovascular agent
* DG01925  Renin-angiotensin system inhibitor
* DG01501  Angiotensin-converting enzyme inhibitor
* DG03231  Antihypertensive
* DG01501  Angiotensin-converting enzyme inhibitor
* Metabolizing enzyme substrate
* DG02924  UGT substrate

## Classification
* Anatomical Therapeutic Chemical (ATC) classification > C CARDIOVASCULAR SYSTEM > C09 AGENTS ACTING ON THE RENIN-ANGIOTENSIN SYSTEM > C09A ACE INHIBITORS, PLAIN > C09AA ACE inhibitors, plain > C09AA07 Benazepril
* Drug groups > Cardiovascular agent > DG01925  Renin-angiotensin system inhibitor > DG01501  Angiotensin-converting enzyme inhibitor > DG00339  Benazepril
* Drug groups > Cardiovascular agent > DG03231  Antihypertensive > DG01501  Angiotensin-converting enzyme inhibitor > DG00339  Benazepril
* Drug groups > Metabolizing enzyme substrate > DG02924  UGT substrate > DG00339  Benazepril
* Target-based classification of drugs > Peptidases and inhibitors > Metallo peptidases > Family M2 > ACE (CD143)
* Drug metabolizing enzymes and transporters [br08309.html] > Drug metabolizing enzymes
* Prodrugs [br08324.html]

## Comment
* Active form of prodrug: Benazeprilat
* Same as: C06843
* ATC code: C09AA07
* Chemical structure group: DG00339
* Product (DG00339): D00620<US>
* Product (mixture): D11069<US>

## Cross-references
* CAS: 86541-75-5
* PubChem: 51091824
* ChEBI: 3011
* LigandBox: D07499
* J-GLOBAL: J22.179A
